Text mining of the figure suggests these Homo sapiens genes: OPRM1, ADCY5, GNA13, GNA12, ADCY7, ADCY3, ADCY2, ADCY6, ADCY8, ADCY1, ADCY9, ADCY10, ADCY4

Caption: Schematic representation of OPRM1-Gαi2-Src kinase signaling pathway in lipid rafts. A, lipid raft microdomains contain OPRM1, Gαi2, Src kinases, AC, and flotillin-1 (Flo-1), a lipid raft marker that is also known to anchor the signaling molecules, such as Src kinases () and G-proteins (L. Zhang and P.-Y. Law, unpublished observation) in lipid raft. There is another pool of OPRM1 located outside the lipid raft. B, under the acute agonist treatment, OPRM1 interacts with Gαi2 and causes the inhibition of adenylyl cyclase activity and the decrease of intracellular cAMP level (). After chronic agonist treatment, Src kinase is recruited by OPRM1-Gαi2 signal complex, and it is activated by autophosphorylation at Tyr416. The activated Src will phosphorylate the OPRM1 at Tyr336. Although the exact mechanism has yet to be elucidated, the phosphorylated and activated OPRM1-Gαi2-Src signaling complex, either directly or indirectly by activating other protein kinases, phosphorylates AC isoforms, such as AC 5/6 (, ), and other signaling molecules (), eventually leads to the observed AC activation.
Paper: Src Phosphorylation of μ-Receptor Is Responsible for the Receptor  Switching from an Inhibitory to a Stimulatory  Signal. Lei Zhang, et al. J Biol Chem. 2009 Jan 23;284(4):1990-2000. PMC2629085, F9
Pathway figure: OPRM1-GAi2-Src kinase  signaling pathway in lipid rafts
